Pathway figure: Working model for how cholesterol binding to C99/APP is related to the amyloidogenic and non-amyloidogenic pathways for processing APP and for how the amyloidogenic pathway may be linked to cellular cholesterol reduction
Paper: Direct Binding of Cholesterol to the Amyloid Precursor Protein: An Important Interaction in Lipid-Alzheimer’s Disease Relationships?. Andrew J. Beel, et al. Biochim Biophys Acta. ;1801(8):975-982. PMC2886191, F3

Caption: Working model for how cholesterol binding to C99/APP is related to the amyloidogenic and non-amyloidogenic pathways for processing APP and for how the amyloidogenic pathway may be linked to cellular cholesterol reduction. Given that the transmembrane product of α-secretase cleavage of APP (C83) contains the sequence motif believed to be central to cholesterol binding by C99/APP (see ), C83 probably also binds cholesterol. In this case, elevated cholesterol levels would also result in raft localization of C83, subsequent γ-secretease cleavage of which would then release AICD and an apparently harmless peptide known as p3. Whether C99/APP-cholesterol complexes in the bulk (non-raft) membranes can be cleaved by α-secretase is unclear. It is known that both full length APP and C99 can serve as substrates for α-secretase cleavage in the bulk membrane().
